Pathway figure: Oxidative Stress and Antioxidant Pathway in Allergic Rhinitis
Paper: Oxidative Stress and Antioxidant Pathway in Allergic Rhinitis. Munsoo Han, et al. Antioxidants (Basel). 2021 Aug;10(8):1266. PMC8389336, F3

Caption: Allergic rhinitis and oxidative stress pathways: (a) pathogenesis of allergic rhinitis as in allergic sensitization followed by allergen reexposure; (b) regulation of signaling pathways by Nrf2 and NF-κB in oxidative stress of allergic rhinitis; (c) disrupted sinonasal epithelial cell barrier integrity in allergic rhinitis and associated oxidative stress pathway. Abbreviations: NADPH, nicotine adenine dinucleotide phosphate; SOD, superoxide dismutase; AQP, aquaporin; H2O2, hydrogen peroxide; TXNIP, thioredoxin-interacting protein; TrxR1, thioredoxin reductase 1; Trx1, thioredoxin 1; Nrf2, nuclear factor erythroid 2-related factor 2; Keap1, Kelch-like ECH-associated protein 1; NF-κB, nuclear factor kappa-light-chain-enhancer of activated B cells; IκB, inhibitor of NF-κB; ARE, antioxidant response element; HO-1, heme oxygenase-1; ZO-1, zonula occludens-1.
